TUBG1 (tubulin, gamma 1)
Signalling relations curated in SPIKE. Organism: Homo sapiens.

- Member of: Tubulin gamma (family)
- Interacts with: CEP55 [PMID 17853893]; TUBGCP3 (IP) [PMID 16189514]; PXN (IP) [PMID 16713569]; GSK3B [PMID 17139249]; RACGAP1 (IP) [PMID 16713569]; MARK4 (Y2H) [PMID 14594945, 17145710]; PIK3R1 (IP) [PMID 16713569]; DISC1 (Y2H) [PMID 12812986, 17145710]; MZT2B [PMID 20360068]; PDCD6IP [PMID 17853893]; BRCA1 (IP) [PMID 16713569, 17171639]; PLK1 (IP) [PMID 16189514]; NUP85 (IP) [PMID 16189514]; TUBA3C (IP) [PMID 16189514]; CPAP (IP) [PMID 16713569]; HTT (IP) [PMID 16713569]